MNXR112224: CDP-ascarylose:NADP+ 4-oxidoreductase

Reaction: CDP-4-dehydro-3,6-dideoxy-D-glucose epimer + H(+) + NADPH = NADP(+) + CDP-ascarylose
Mass and charge balanced.
Compounds:
- CDP-4-dehydro-3,6-dideoxy-D-glucose epimer (MNXM162669; chebi:81010), C15H23N3O14P2, charge 0, SMILES C[C@@H]1O[C@H](OP(=O)(O)OP(=O)(O)OC[C@H]2O[C@@H](N3C=CC(N)=NC3=O)[C@H](O)[C@@H]2O)[C@H](O)CC1=O
- H(+) (MNXM1; mnx:PROTON), H, charge 1, SMILES [H+]
- NADPH (MNXM738702; chebi:57783), C21H26N7O17P3, charge -4, SMILES NC(=O)C1=CN([C@@H]2O[C@H](COP(=O)([O-])OP(=O)([O-])OC[C@H]3O[C@@H](N4C=NC5=C4N=CN=C5N)[C@H](OP(=O)([O-])[O-])[C@@H]3O)[C@@H](O)[C@H]2O)C=CC1
- NADP(+) (MNXM5; chebi:58349), C21H25N7O17P3, charge -3, SMILES NC(=O)C1=CC=C[N+]([C@@H]2O[C@H](COP(=O)([O-])OP(=O)([O-])OC[C@H]3O[C@@H](N4C=NC5=C4N=CN=C5N)[C@H](OP(=O)([O-])[O-])[C@@H]3O)[C@@H](O)[C@H]2O)=C1
- CDP-ascarylose (MNXM6204; chebi:81011), C15H25N3O14P2, charge 0, SMILES C[C@@H]1O[C@H](OP(=O)(O)OP(=O)(O)OC[C@H]2O[C@@H](N3C=CC(N)=NC3=O)[C@H](O)[C@@H]2O)[C@H](O)C[C@H]1O
EC numbers: 1.1.1.-

The same reaction in each source database:
- KEGG R08710 (CDP-ascarylose:NADP+ 4-oxidoreductase): CDP-4-dehydro-3,6-dideoxy-D-glucose epimer + NADPH + H+ <=> CDP-ascarylose + NADP+
- ModelSEED rxn14378 (CDP-ascarylose:NADP+ 4-oxidoreductase; R08710): NADPH + H+ + CDP-4-dehydro-3,6-dideoxy-D-glucose epimer = NADP + CDP-ascarylose
